Niacr1: innate immunity interactions
Curated in InnateDB. Organism: Mus musculus.

Niacr1 interacts with Cebpd (physical association; Niacr1 dna). chromatin immunoprecipitation array, macrophage, bone marrow, PMID 19270711